Organism: Citrobacter koseri (strain ATCC BAA-895 / CDC 4225-83 / SGSC4696)

Member: S-adenosylmethionine:tRNA ribosyltransferase-isomerase, gene queA (CKO_02756), UniProt A8AK49, EC 2.4.99.17
  7-aminomethyl-7-carbaguanosine(34) in tRNA + S-adenosyl-L-methionine = epoxyqueuosine(34) in tRNA + adenine + L-methionine + 2 H(+) [RHEA:32155]
  Location: Cytoplasm
  Evidence for the pathway: by sequence model
Member: NADPH-dependent 7-cyano-7-deazaguanine reductase, gene queF (CKO_04150), UniProt A8AP02, EC 1.7.1.13
  7-aminomethyl-7-carbaguanine + 2 NADP(+) = 7-cyano-7-carbaguanine + 2 NADPH + 3 H(+) [RHEA:13409]
  Location: Cytoplasm
  Evidence for the pathway: by sequence model
Member: Queuine tRNA-ribosyltransferase, gene tgt (CKO_02755), UniProt A8AK48, EC 2.4.2.29
  7-aminomethyl-7-carbaguanine + guanosine(34) in tRNA = 7-aminomethyl-7-carbaguanosine(34) in tRNA + guanine [RHEA:24104]
  Cofactors: Zn(2+)
  Function: Catalyzes the base-exchange of a guanine (G) residue with the queuine precursor 7-aminomethyl-7-deazaguanine (PreQ1) at position 34 (anticodon wobble position) in tRNAs with GU(N) anticodons (tRNA-Asp, -Asn, -His and -Tyr). Catalysis occurs through a double-displacement mechanism. The nucleophile active site attacks the C1' of nucleotide 34 to detach the guanine base from the RNA, forming a covalent enzyme-RNA intermediate. The proton acceptor active site deprotonates the incoming PreQ1, allowing a nucleophilic attack on the C1' of the ribose to form the product. After dissociation, two additional enzymatic reactions on the tRNA convert PreQ1 to queuine (Q), resulting in the hypermodified nucleoside queuosine (7-(((4,5-cis-dihydroxy-2-cyclopenten-1-yl)amino)methyl)-7-deazaguanosine).
  Evidence for the pathway: by sequence model

Pathway: tRNA-queuosine biosynthesis (trna modification) in Citrobacter koseri (strain ATCC BAA-895 / CDC 4225-83 / SGSC4696).
